pyrimidine deoxyribonucleotide phosphorylation

Organism: Arabidopsis thaliana
Source: AraCyc 15.0

Identifier: PWY-7197
Pathway class: Metabolic Clusters; Pyrimidine Nucleotide Salvage
Part of: superpathway of pyrimidine deoxyribonucleoside salvage
Linked pathways: dTMP -> pyrimidine deoxyribonucleosides salvage; dCMP -> pyrimidine deoxyribonucleosides salvage; thymidine -> transport
Evidence: experimental
References: PMID 12244448

Summary:
General Background

Deoxyribonucleotides are synthesised de novo at the diphosphate level through reduction of the 2’-hydroxyl group of the corresponding ribonucleotides (see pyrimidine deoxyribonucleotides de novo biosynthesis I). This reduction is mediated by the key enzyme ribonucleoside-diphosphate reductase.

The de novo synthesis of ribonucleotides is very expensive, and organisms have adapted to salvage potential precursors from their environment. Since nucleotides can not be imported into the cell due to the negative charge of the phosphate groups, salvage is limited to free bases and nucleosides. 

Salvage is very important for many types of organisms and cells. It has been shown that in quiescent or terminally differentiated mammalian cells, resting in the G0 phase, ribonucleotide reductase is not produced due to a block during transcription and the cells rely on salvage for deoxyribonucleotides for DNA repair [PMID 3044582, 1696835]. Similarly, the salvage pathway is the sole provider of deoxyribonucleotides to be used in DNA repair or mitochondrial DNA replication in G1 cells. Studies with the plant Arabidopsis thaliana showed that uracil salvage is necessary for early development [PMID 19563437] and that uridine salvage plays a crucial role in photoassimilate allocation and partioning [PMID 21828290].

The deoxyribonucleosides enter through the cell membrane by facilitated diffusion via a low affinity, high capacity, non-concentrative nucleoside carrier protein with a wide specificity, possessed by almost all animal cells [PMID 3048401]. The next step in the salvage pathway is the phosphorylation of the nucleosides to monophosphates. Once phosphorylation occurs, the nucleotides are trapped intracellularly due to their negative charge.

About This Pathway

As shown in the pathway pyrimidine deoxyribonucleosides salvage, the deoxyribonucleosides are imported into the cell and phosphorylated by deoxyribonucleoside kinases at the 5' position. The monophosphates are then phosphorylated further to form the triphosphates that are required for DNA synthesis, as described in this pathway. 

dTMP is phosphorylated to the diphosphate form by a specific dTMP kinase (EC 2.7.4.9), while dCMP is phosphorylated in eukaryotes by the bifunctional UMP/CMP kinase (EC 2.7.4.14) and in prokaryotes by a dedicated (d)CMP kinase (EC 2.7.4.25).

Both diphosphates, dUDP and dCDP, are phosphorylated to the triphosphate forms by the broad-substrate range nucleoside-diphosphate kinase (EC 2.7.4.6).

Steps:
1. ATP + dCMP => ADP + dCDP (EC 2.7.4.25, 2.7.4.14, 2.7.4.13; RXN-7913)
   enzyme: dCMP kinase, encoded by AT3G60180.1, AT3G60961.1; evidence: computational
   enzyme: cytidylate kinase, encoded by AT5G26667.1; evidence: experimental, PMID 9784243
   enzyme: dCMP kinase, encoded by AT5G26667.1; evidence: experimental, PMID 9576794
2. dCDP + ATP => dCTP + ADP (EC 2.7.4.6; DCDPKIN-RXN)
   enzyme: nucleoside-diphosphate kinase, encoded by AT4G09320.1; evidence: computational
3. dTMP + ATP => ADP + dTDP (EC 2.7.4.12, 2.7.4.13, 2.7.4.9; DTMPKI-RXN)
   enzyme: dTMP kinase, encoded by AT5G59440.3; evidence: computational
4. dTDP + ATP => dTTP + ADP (EC 2.7.4.6; DTDPKIN-RXN)
   enzyme: nucleoside-diphosphate kinase, encoded by AT4G09320.1; evidence: computational

Genes (10): AT3G60180, PYR6, AT3G60961, NDPK1, ZEU1, AT4G23900, AT1G17410, AT4G23895, NDPK3, NDPK2
